Curated chemical-gene interactions, Comparative Toxicogenomics Database
Organism: Chironomus tentans

The compound results in decreased activity of protein:
- ACHE (PMID 18026775)

Effects on cell and tissue processes:
- the compound results in decreased glutathione transferase activity (PMID 18026775)

Compound: metolachlor (MeSH C051786)
